MNXR184472: reaction in the MetaNetX namespace

Reaction: GDP = GDP-alpha-D-mannose + Man-12-Man-Proteins
Not balanced or not checked.
Compounds:
- GDP (MNXM1103285; chebi:58189), C10H12N5O11P2, charge -3, SMILES NC1=NC2=C(N=CN2[C@@H]2O[C@H](COP(=O)([O-])OP(=O)([O-])[O-])[C@@H](O)[C@H]2O)C(=O)N1
- GDP-alpha-D-mannose (MNXM1104188; chebi:57527), C16H23N5O16P2, charge -2, SMILES NC1=NC2=C(N=CN2[C@@H]2O[C@H](COP(=O)([O-])OP(=O)([O-])O[C@H]3O[C@H](CO)[C@@H](O)[C@H](O)[C@@H]3O)[C@@H](O)[C@H]2O)C(=O)N1
- Man-12-Man-Proteins (MNXM744192; seedM:cpd36233), C15H25NO12*3, charge 1, SMILES [*][NH2+][C@H](C([*])=O)C([*])O[C@H]1O[C@H](CO)[C@@H](O)[C@H](O)[C@@H]1O[C@H]1O[C@H](CO)[C@@H](O)[C@H](O)[C@@H]1O

The same reaction in each source database:
- ModelSEED rxn42186: GDP-mannose + Man-12-Man-Proteins = GDP + H+
